LINC01705 (Homo sapiens): relations recorded in Comparative Toxicogenomics Database

LINC01705 is affected by S-(1,2-dichlorovinyl)-L-cysteine [PMID 35811015]; lipopolysaccharide [PMID 35811015].